Pathway figure: Molecular mechanisms of cellular insulin resistance in muscle and liver
Paper: Diacylglycerol-mediated insulin resistance. Derek M Erion, et al. Nat Med. ;16(4):400-402. PMC3730126, F1
Automatic matches of the figure's words to Homo sapiens gene names (unchecked): IRS1, TG, DGAT1, DGAT2, UCP3, LPL

Caption: Molecular mechanisms of cellular insulin resistance in muscle and liver. Increased intracellular diacyglycerols lead to activation of PKC-θ and PKC-ε in skeletal muscle and liver, respectively, which, in turn, decreases insulin-stimulated IRS-1/IRS-2 tyrosine phosphorylation, PI3K activation and downstream insulin signaling. (a) In the muscle, this results in decreased muscle glycogen synthesis, owing to reduced insulin-stimulated GLUT4 translocation to the plasma membrane. (b) In the liver, this results in decreased hepatic glycogen synthesis, owing to decreased activation of glycogen synthase, and increased hepatic gluconeogenesis. The use of transgenic and knockout mice, as well as antisense oligonucleotides to knock down specific proteins, has allowed the validation of the diacylglycerol-mediated insulin hypothesis of insulin resistance through the manipulation of key proteins in the pathway. KO, knockout; GLUT4, glucose transporter type 4; TAG, triacylglycerol; LPL, lipoproteinlipase; Tg, transgenic; FATP-1, fatty acid transport protein-1; DGAT, diacylglycerol O-acyltransferase; UCP3, uncoupling protein-3; GS, glycogen synthase; LCAD, long-chain acyl-CoA dehydrogenase; mtGPAT, mitochondrial glycerol-3-phosphate acyltransferase; ASO, antisense oligonucleotide.
